Bicyclomycin resistance protein (bcr, b2182, UniProt P28246)

Organism: Escherichia coli K-12 MG1655
General function: response to antibiotic
Specific function: Involved in sulfonamide (sulfathiazole) and bicyclomycin resistance. Probable membrane translocase.

Gene Ontology:
Function: drug transmembrane transporter activity; integral component of membrane; plasma membrane; response to antibiotic